# TEK
Organism: Homo sapiens

Complexes listed under this subunit:
ANGPT2, TEK [PDB; PDB:2gy7]
TEK, ANGPT1 [PDB; PDB:4k0v]
TEK x2 [PDB; PDB:5myb, PDB:2p4i, PDB:7e72, PDB:5utk, PDB:1fvr, PDB:6mwe, PDB:5mya]